Pathway: pyruvate fermentation to lactate
Organism: Lactiplantibacillus plantarum (strain ATCC BAA-793 / NCIMB 8826 / WCFS1) (Lactobacillus plantarum)

Class: Fermentation

Sub-pathway: (S)-lactate from pyruvate
Step 1 of 1: L-lactate dehydrogenase 1, gene ldh1 (lp_0537), UniProt P56512, EC 1.1.1.27
  (S)-lactate + NAD(+) = pyruvate + NADH + H(+) [RHEA:23444]
  Location: Cytoplasm
  Evidence for the pathway: by sequence model
Step 1 of 1: L-lactate dehydrogenase 2, gene ldh2 (lp_1101), UniProt P59390, EC 1.1.1.27
  (S)-lactate + NAD(+) = pyruvate + NADH + H(+) [RHEA:23444]
  Location: Cytoplasm
  Evidence for the pathway: by sequence model
